A KEGG ortholog group

[Reactions catalysed]
- 2'-Hydroxyformononetin + NADPH + H+ <=> (-)-Vestitone + NADP+ (R06562)
- 2'-Hydroxybiochanin A + NADPH + H+ <=> Ferreirin + NADP+ (R06563)
- 2',7-Dihydroxy-4',5'-methylenedioxyisoflavone + NADPH + H+ <=> (+)-Sophorol + NADP+ (R07747)
- 2',7-Dihydroxy-4',5'-methylenedioxyisoflavone + NADPH + H+ <=> (-)-Sophorol + NADP+ (R07751)

[Pathways]
- Isoflavonoid biosynthesis (map00943)
- Metabolic pathways (map01100)
- Biosynthesis of secondary metabolites (map01110)

[Modules]
- Pterocarpan biosynthesis, daidzein => medicarpin (M00942)

[Functional classification]
- Enzymes > 1. Oxidoreductases > 1.3  Acting on the CH-CH group of donors > 1.3.1  With NAD+ or NADP+ as acceptor > 1.3.1.45  this ortholog

The ortholog described above: 2'-hydroxyisoflavone reductase
KEGG ortholog K05281
Symbol: IFR
EC: 1.3.1.45

[Cross-references]
- GO: 0047526

[References]
- Uchida K et al. The Missing Link in Leguminous Pterocarpan Biosynthesis is a Dirigent Domain-Containing Protein with Isoflavanol Dehydratase Activity. Plant Cell Physiol 58:398-408 (2017) doi:10.1093/pcp/pcw213
